MNXR179964: ATP:D-fructose-6-phosphate 1-phosphotransferase

Reaction: beta-D-fructose 6-phosphate + ATP = beta-D-fructose 1,6-bisphosphate + 3 ADP
Not balanced or not checked.
EC numbers: 2.7.1.11 (6-phosphofructokinase)

The same reaction in each source database:
- ModelSEED rxn31649 (ATP:D-fructose-6-phosphate 1-phosphotransferase; R00756_c): ATP + D-fructose-6-phosphate = 3 ADP + D-fructose-1,6-bisphosphate
